Relations of Homo sapiens N-acetyl-beta-D-galactosamine in HumanCyc, through Pathway Commons
The pairs below are inferred automatically from reactions and complexes. Any citations are for those, not for the pair itself.

N-acetyl-beta-D-galactosamine is produced from chondroitin sulfate.